Published model iAN840m: SUCC transport
Organism: an organism that the file does not name
1 reaction and 3 genes.
The model file names no subsystems; reactions are grouped by the subsystem or pathway that their identifiers have in BiGG, VMH, KEGG or MetaCyc, so a group may be only a fragment of its pathway.

- ATP_C10H12N5O13P3 [cytosol] + H2O_H2O [cytosol] + Succinate_C4H4O4 [extra_organism] → ADP_C10H12N5O10P2 [cytosol] + H_H [cytosol] + Phosphate_HO4P [cytosol] + Succinate_C4H4O4 [cytosol]. Succinate transport via ABC system, encoded by YP3828 and YP3829 and YP3830.